Organism: Homo sapiens
Source: CellPhoneDB, secreted class

Members (121):
- CCL1, CCL11, CCL13, CCL14, CCL15, CCL16, CCL17, CCL18, CCL19, CCL2, CCL20, CCL21, CCL22, CCL23, CCL24, CCL25, CCL26, CCL27, CCL28, CCL3, CCL3L1, CCL4, CCL5, CCL7, CCL8, CD40LG, CD70, CER1, CLCF1, CNTF, CX3CL1, CXCL10, CXCL11, CXCL13, CXCL14, CXCL16, CXCL2, CXCL3, CXCL5, CXCL6, CXCL8, CXCL9, EBI3, FASLG, FLT3LG, IFNA10, IFNA14, IFNA16, IFNA17, IFNA2
- IFNA21, IFNA4, IFNA5, IFNA6, IFNA7, IFNA8, IFNB1, IFNE, IFNG, IFNK, IFNL1, IFNL2, IFNL3, IFNW1, IL10, IL12B, IL13, IL15, IL15RA, IL17A, IL17C, IL17F, IL17RA, IL17RB, IL17RE, IL18, IL19, IL1A, IL1B, IL1F10, IL1R1, IL1R2, IL1RAP, IL1RL1, IL1RN, IL20, IL21, IL22, IL23A, IL24, IL25, IL26, IL27, IL33, IL36A, IL36B, IL36G, IL36RN, IL37, IL4R
- IL6R, IL6ST, IL7R, IL9R, LTA, OSM, PF4, SPP1, TNF, TNFSF10, TNFSF11, TNFSF12, TNFSF13, TNFSF13B, TNFSF14, TNFSF15, TNFSF18, TNFSF9, TSLP, XCL1, XCL2

Category: cytokine